SYNE1
Type: protein
Organism: Homo sapiens
Identifier: Q8NF91
Protein name: Nesprin-1

Targets:
- SYNE1 up-regulates the activity of MSH2/MSH6 (complex) by binding. PMID 24781983
- SYNE1 is a component of LINC complex (complex). PMID 24481844